Organism: Mus musculus
Source: CORUM 5.0

Subunits:
- Max
- Mxd1
- Sin3a

Complex: Mad-Max-mSin3a complex